MNXR132944: lignin peroxidase

Reaction: (E)-ferulate + H2O2 = Acceptor + 2 H2O
Not balanced or not checked.
Compounds:
- (E)-ferulate (MNXM573; chebi:29749), C10H9O4, charge -1, SMILES COC1=CC(/C=C/C(=O)[O-])=CC=C1O
- H2O2 (MNXM732620; chebi:16240), H2O2, charge 0, SMILES [H]OO[H]
- Acceptor (MNXM8975; keggC:C00028)
- H2O (WATER; mnx:WATER), H2O, charge 0, SMILES [H]O[H]
EC numbers: 1.11.1.14 (lignin peroxidase); 1.11.1.16 (versatile peroxidase); 1.11.1.7 (peroxidase)

The same reaction in each source database:
- SABIO-RK 6780: H2O2 + Ferulate = 2 H2O + Oxidized donor
